# ypuE-ribDEAHT

Organism: Bacillus subtilis 168
Source: DBTBS 4.1

Genes
Genes Synonyms Direction Genome position Function COG ID
ypuE
- 2430519..2430671

 
ribD ribG - 2430258..2431343 COG1985H
ribE ribB - 2429600..2430247 COG0307H
ribA
- 2428389..2429585 COG0108H
ribH
- 2427892..2428356 COG0054H
ribT ribD, ribD - 2426599..2426973 reductase
ribD-STA ribG-BAC ribD-STA ribG-BAC  

Operon evidence: Northern blotting (4.3 kb transcript); nuclease protection mapping of the 5' and 3' end
Reference: Mironov VN, et al. (1990), Azevedo V, et al. (1993), Mironov VN, et al. (1994), Perkins JB, et al., Mironov AS, et al. (2002), Genbank L09228
Comments: The 3' end of the mRNA was mapped 47 bp downstream of ribT in a T-rich region. Internal promoters in front of ribA and ribT, leading to a 2.4 kb and a 0.4 kb transcript. The original papers do not mention the existence of the ypuE gene, which partly overlaps ribD. The promoter site that was found experimentally for ribD lies upstream of ypuE. Azevedo also finds a 0.16 kb ypuE-specific transcript. Just upstream of ribD is a putative terminator/antiterminator structure. Binding of flavin mononucleotide or flavin adenine dinucleotide to the rfn (riboflavin) box favor transcriptional termination.

Promoters

Binding factor Regulation Location Absolute position Binding seq.(cis-element) Experimental evidence
SigA Promoter -43:+9 2431629..2431680 TATTTCATTGCGTACTTTAAAAAGGATCGCTATAATAACCAATAAGGACAAA Mironov VN, et al. (1994): NB S1
Perkins JB, et al. (1999): RG NB

Terminator

Terminator sequence Absolute position Position from stop codon Free energy [kcal/mol] Downstream of
TAAAATACCTAAAGCCCCGAATTTTTTATAAATTCGGGGCTTTTTTGACGGTAAA
             >>>>>>>>>>>     <<<<<<<<<<<
2431383..2431409
-890..-864
-19.6
ypuE
ATTAAGCAGAGGCTGTGATCAGTCTCTGCTTTTTTTTCTGCGTT
     >>>>>>>>>>    <<<<<<<<<<
2427381..2427404
488..511
-17.0
ribH
